Caption: Vitamin D pathway: The vitamin D synthesis goes through a series of hydroxylation steps in which the 25-hydroxylase (CYP2R1) and 1-α-hydroxylase (CYP27B1) are involved. The resulting 25(OH)D3 and 1,25(OH)2D3 are transported into the circulation bound to the vitamin D binding protein (DBP). The 25(OH)D3 enters into the cells via the megalin/cubilin complex. Intracellularly, 1,25(OH)2D3 binds to the vitamin D receptor (VDR) and exerts its genomic effects. In this manner, vitamin D can (1) suppress PTH synthesis in parathyroid glands; (2) increase bone mineralization; (3) increase absorption of calcium and phosphate in the intestine; (4) induce the differentiation of immune cells; and (5) improve the haematopoiesis of red blood cells. Finally, the degradation of vitamin D occurs via 24-hydroxylase (CYP24A1).
Paper: Inherited Variation in Vitamin D Genes and Type 1 Diabetes Predisposition. Marissa Penna-Martinez, et al. Genes (Basel). 2017 Apr;8(4):125. PMC5406872, F1
Pathway figure: Vitamin D pathway: The vitamin D synthesis goes through a series of hydroxylation steps in which the 25-hydroxylase (CYP2R1) and 1-Alpha-hydroxylase (CYP27B1) are involved
